CYP2D6-CYP3A4 complex
Homo sapiens, CORUM

Results from luminescence resonance energy transfer (LRET) experiments suggest the existance of CYP2D6-CYP3A4 heterotrimers. However, the tendency of CYP2D6 to form hetero-oligomers with CYP3A4 is low.

Functions: membrane
Cell line: microsomes
Purification: bioluminescence resonance energy transfer
Reference: PMID 28904078

Subunits (2):
- CYP2D6 (cytochrome P450 family 2 subfamily D member 6 (gene/pseudogene)): Cytochrome P450 2D6
- CYP3A4 (cytochrome P450 family 3 subfamily A member 4): Cytochrome P450 3A4
